MIBiG BGC0002526: K-41A

Organism: Streptomyces sp. (NCBI taxon 1931)
Biosynthetic class: PKS
Locus: MT318810.1, positions 1-115748. Evidence linking the locus to the compound: Knock-out studies
Annotation: completeness unknown, quality questionable.

Compounds
- K-41A: SMILES CO[C@H]1CC[C@H](O[C@H]2[C@H](C)[C@@H]([C@H]3CC[C@H]([C@@H]4CC[C@H]([C@@]5(C)O[C@]6(O[C@H](C[C@@H]7O[C@](O)([C@@H](O)C(=O)O)[C@@H](C)[C@H](OC)[C@@]7(C)OC)C[C@@H](OC)[C@H]6C)[C@H](C)[C@H]5OC)O4)O3)O[C@](C)(O)[C@@H]2C)O[C@@H]1C; bioactivity: antibacterial, antimalarial, antiviral; database ids npatlas:NPA032761

Genes, in cluster order
- pak1 (QKV49762.1): transcriptional regulator. predicted role: regulatory
- pak2 (QKV49763.1): type II thioesterase. predicted role: biosynthetic, additional; domain order Thioesterase
- pak3 (QKV49764.1): hypothetical protein
- pak4 (QKV49765.1): PKS. predicted role: biosynthetic; domain order PKS_KS(Hybrid-KS) - PKS_AT - PKS_PP - PKS_KS(Modular-KS) - PKS_AT - PKS_DH - PKS_KR
- pak5 (QKV49766.1): PKS. predicted role: biosynthetic; domain order PKS_Docking_Nterm - PKS_KS(Modular-KS) - PKS_AT - PKS_DH - PKS_ER - PKS_KR - ACP - PKS_Docking_Cterm
- pak6 (QKV49767.1): PKS. predicted role: biosynthetic; domain order PKS_Docking_Nterm - PKS_KS(Modular-KS) - PKS_AT - PKS_DH - PKS_KR - ACP - PKS_KS(Modular-KS) - PKS_AT - PKS_DH - PKS_ER - PKS_KR - PKS_PP - PKS_Docking_Cterm
- pak7 (QKV49768.1): PKS. predicted role: biosynthetic; domain order PKS_Docking_Nterm - PKS_KS(Modular-KS)
- pak8 (QKV49769.1): PKS. predicted role: biosynthetic; domain order PKS_AT - PKS_DH - PKS_KR - ACP - PKS_KS(Modular-KS) - PKS_AT - PKS_DH - PKS_ER - PKS_KR - ACP - PKS_Docking_Cterm
- pak9 (QKV49770.1): PKS. predicted role: biosynthetic; domain order PKS_Docking_Nterm - PKS_KS(Modular-KS) - PKS_AT - PKS_DH - PKS_KR - ACP - PKS_KS(Modular-KS) - PKS_AT - PKS_DH - PKS_ER - PKS_KR - PKS_PP - PKS_Docking_Cterm
- pak10 (QKV49771.1): PKS. predicted role: biosynthetic; domain order PKS_Docking_Nterm - PKS_KS(Modular-KS) - PKS_AT - PKS_KR - PKS_PP - PKS_Docking_Cterm
- pak11 (QKV49772.1): LLM class flavin-dependent oxidoreductase. predicted role: biosynthetic, additional
- pak12 (QKV49773.1): thioesterase. predicted role: biosynthetic, additional; domains PF00561, Abhydrolase_6
- pak13 (QKV49774.1): methyltransferase. predicted role: biosynthetic, additional; domain order oMT
- pak14 (QKV49775.1): cytochrome P450. predicted role: biosynthetic, additional; domains p450
- pak15 (QKV49776.1): methyltransferase. predicted role: biosynthetic, additional; domain order oMT
- pak16 (QKV49777.1): glycosyltransferase. predicted role: biosynthetic, additional; domains MGT
- pak17 (QKV49778.1): hypothetical protein
- pak18 (QKV49779.1): cytochrome P450. predicted role: biosynthetic, additional; domains p450
- pak19 (QKV49780.1): phosphopantetheine-binding domain-containing protein. predicted role: biosynthetic, additional; domain order ACP
- pak20 (QKV49781.1): C11-O-methyltransferase. predicted role: biosynthetic, additional; domain order oMT
- pak21 (QKV49782.1): cytochrome P450. predicted role: biosynthetic, additional; domains p450
- pak22 (QKV49783.1): beta-ketoacyl synthase. predicted role: biosynthetic; domain order PKS_Docking_Nterm - PKS_KS(Modular-KS)
- pak23 (QKV49784.1): epoxidase. predicted role: biosynthetic, additional
- pak24 (QKV49785.1): epoxide hydrolase
- pak25 (QKV49786.1): epoxide hydrolase
- pak26 (QKV49787.1): LLM class flavin-dependent oxidoreductase. predicted role: other
- pak27 (QKV49788.1): epoxidase. predicted role: biosynthetic, additional
- pak28 (QKV49789.1): PKS. predicted role: biosynthetic; domain order PKS_Docking_Nterm - PKS_KS(Modular-KS) - PKS_AT - PKS_DH - ACP - PKS_Docking_Cterm
- pak29 (QKV49790.1): PKS. predicted role: biosynthetic; domain order PKS_Docking_Nterm - PKS_KS(Modular-KS) - PKS_AT - PKS_DH - PKS_KR - ACP - PKS_Docking_Cterm
- pak30 (QKV49791.1): PKS. predicted role: biosynthetic; domain order PKS_Docking_Nterm - PKS_KS(Modular-KS) - PKS_AT - PKS_KR - PKS_PP - PKS_KS(Modular-KS) - PKS_AT - PKS_KR - PKS_PP - PKS_KS(Modular-KS) - PKS_AT - PKS_KR - PKS_PP - PKS_Docking_Cterm
- pak31 (QKV49792.1): putative sugar O-methyltransferase
- pak32 (QKV49793.1): NAD-dependent epimerase/dehydratase. predicted role: biosynthetic, additional; domains RmlD_sub_bind
- pak33 (QKV49794.1): lipopolysaccharide biosynthesis protein RfbH. predicted role: biosynthetic, additional; domains DegT_DnrJ_EryC1
- pak34 (QKV49795.1): NDP-hexose 2,3-dehydratase
- pak35 (QKV49796.1): sugar 3-ketoreductase. predicted role: biosynthetic, additional
- pak36 (QKV49797.1): dTDP-glucose 4,6-dehydratase. predicted role: biosynthetic, additional; domain order NAD_binding_4
- pak37 (QKV49798.1): glucose-1-phosphate adenylyl/thymidylyltransferase. predicted role: biosynthetic, additional; domains NTP_transf_3
- pak38 (QKV49799.1): O-methyltransferase. predicted role: biosynthetic, additional; domain order oMT
- pak39 (QKV49800.1): transcriptional regulator. predicted role: regulatory
- pak40 (QKV49801.1): ABC transporter ATP-binding protein. predicted role: transport
- pak41 (QKV49802.1): ABC transporter permease

References: PMID 32511927